Relations of Homo sapiens OR1G1 in Comparative Toxicogenomics Database, through Pathway Commons
Gene-to-gene relations here were derived automatically, often by joining two papers through a shared chemical. They need not mean that one gene acts on the other.

OR1G1 changes the state of GCG [PMID 29070885].
OR1G1 is affected by CGP 52608 [PMID 28238834]; aflatoxin B1 [PMID 27153756]; benzo[a]pyrene [PMID 27901495]; crocidolite asbestos [PMID 17331233]; rotenone [PMID 29955902].
OR1G1 is in a complex with RORA.